Malonyl-CoA biosynthesis in Saccharomyces cerevisiae (strain JAY291) (Baker's yeast)

Class: Lipid metabolism

Sub-pathway: malonyl-CoA from acetyl-CoA
Step 1 of 1: Acetyl-CoA carboxylase, mitochondrial, gene HFA1, UniProt C7GRE4, EC 6.4.1.2, 6.3.4.14
  hydrogencarbonate + acetyl-CoA + ATP = malonyl-CoA + ADP + phosphate + H(+) [RHEA:11308]
  N(6)-biotinyl-L-lysyl-[protein] + hydrogencarbonate + ATP = N(6)-carboxybiotinyl-L-lysyl-[protein] + ADP + phosphate + H(+) [RHEA:13501]
  Cofactors: biotin
  Location: Mitochondrion
